Organism: Pseudomonas aeruginosa PAO1
Location: Cytoplasmic
Specific function: iron ion binding, peptide deformylase activity

## Gene Ontology
Function: iron ion binding; peptide deformylase activity

Protein: putative peptide deformylase (PA1122); also called fms; pdf; def